VPREB1 (Homo sapiens): relations recorded in Comparative Toxicogenomics Database
Gene-to-gene relations here were derived automatically, often by joining two papers through a shared chemical. They need not mean that one gene acts on the other.

VPREB1 is affected by 2,3,7,8-tetrachlorodibenzodioxine [PMID 21296121]; CGP 52608 [PMID 28238834]; Resveratrol [PMID 23557933]; aldicarb [PMID 25424538]; benzo[a]pyrene [PMID 27901495]; chlorpyrifos [PMID 25424538]; cypermethrin [PMID 25424538]; diazinon [PMID 22964155]; enniatin [PMID 31100301]; perfluorooctanoic acid [PMID 36326898]; tributylstannane [PMID 24356939]; valproic acid [PMID 29154799]; zearalenone [PMID 25424538].
VPREB1 is in a complex with RORA.